MNXR165940: phthalyl amidase

Reaction: phthalate + a primary amine = a phtalamide + H2O
Not balanced or not checked.
Compounds:
- phthalate (MNXM1245; chebi:17563), C8H4O4, charge -2, SMILES O=C([O-])C1=CC=CC=C1C(=O)[O-]
- a primary amine (MNXM730115; chebi:65296), H6N*, charge 1, SMILES [H][*]([H])([H])[N+]([H])([H])[H]
- a phtalamide (MNXM97199; chebi:65295), C8H5NO3*, charge -1, SMILES [*]NC(=O)C1=C(C(=O)[O-])C=CC=C1
- H2O (WATER; mnx:WATER), H2O, charge 0, SMILES [H]O[H]
EC numbers: 3.5.1.79 (phthalyl amidase)

The same reaction in each source database:
- Rhea 18297: a phtalamide + H2O = phthalate + a primary amine
